Organism: Mus musculus
Source: miRTarBase
Content: experimentally tested microRNA to target interactions; genes are those of the organism named

Weak evidence from HITS-CLIP聽, PMID 24038734 (2):
- Gnl3l (guanine nucleotide binding protein nucleolar 3 like)
- Map4 (microtubule-associated protein 4)

microRNA: hsa-miR-6807-5p
